Dimethoate
Enchytraeus albidus, Comparative Toxicogenomics Database, MeSH D004117

Dimethoate affects the expression of mRNA:
- ILKAP, RDH3, SEC14L2, STMN1 (PMID 22558331)
